EC 1.13.11.5: homogentisate 1,2-dioxygenase (BRENDA) (part 1 of 3)
Reaction: homogentisate + O2 = 4-Maleylacetoacetate
Class: Oxidoreductases > Acting on single donors with incorporation of molecular oxygen (oxygenases) > With incorporation of two atoms of oxygen
Synonyms: EC 1.13.1.5, EC 1.99.2.5, ElHDO, HgD, HGDO, HGO, HGOa, HGOb, HmgA, homogentisate 1,2 dioxygenase, homogentisate 1,2-dioxygenase, homogentisate dioxygenase, homogentisate oxidase, homogentisate oxygenase, homogentisate phytyl-transferase, homogentisic acid 1,2-dioxygenase, homogentisic acid oxidase, homogentisic acid oxygenase, homogentisic oxygenase, homogentisicase, HPT, HTO
BRENDA pathways: tyrosine metabolism
KEGG pathways: Microbial metabolism in diverse environments; Tyrosine metabolism
MetaCyc pathways: L-tyrosine degradation I

Protein:
- Bos taurus, Pseudomonas fluorescens, Rattus norvegicus, Cavia porcellus, Oryctolagus cuniculus, Pigeon, Agave toumeyana, Agrostemma githago, Coleus scutellarioides, Daucus carota, Drosophyllum lusitanicum, Glycine max, Melilotus albus, Nicotiana sylvestris, Pimpinella anisum, Ruta graveolens, Mus musculus, Homo sapiens, Phanerodontia chrysosporium, Pseudomonas putida, Pseudomonas putida KT 2440, Pseudomonas chlororaphis, Pseudomonas chlororaphis O6, Streptomyces coelicolor, Cistus creticus, Vitis vinifera x Vitis riparia, Vitis vinifera x Vitis vinifera, Phanerochaete sordida, Phanerochaete sordida YK-624, Burkholderia cepacia, Burkholderia cepacia K56-2 [Nozaki 1974, Adachi 1966, Ravdin 1951, Knox 1955, Crandall 1954, Durand 1974, Schmidt 1997, Hudecova 1995, Titus 2000, Schmidt 1995, Veldhuizen 2005, Shimizu 2005, Kim 2006, Kang 2008, Zhang 2008, Munne-Bosch 2009, Battilana 2009, Tinti 2010, Toth 2010, Effelsberg 2010, Mori 2016, Gonyar 2015, Bernardini 2015]
- .1; Bacillus thuringiensis, Bacillus thuringiensis BMB171 [Yang 2018]
- UBC 814; Aspergillus niger, Aspergillus niger UBC 814 [Sugumaran 1978]
- filamentous ascomycete; strains biA1 and veA1; Aspergillus nidulans [Fernandez-Canon 1997]
- genes hmgA1 and hmgA2; Paraburkholderia xenovorans [Mendez 2011]
- male rabbits; Oryctolagus cuniculus [Hudecova 1995]
- normal and alkaptonuric mice, which completely lack HTO; Mus musculus [Hudecova 1995]
- synthesis of homogentisate-1,2-dioxygenase (HmgA) is highly induced in anaerobic norCB bacteria, and not detected in wild-type extracts; Pseudomonas aeruginosa [Yoon 2007]
- var. nanus; Phaseolus vulgaris [Durand 1974]
- HGD (B8YB76); Bos taurus, Bos taurus Chinese red cattle [Zhou 2010a]
- HGD (B8YB76) (gene HGD); Bos taurus [Zhou 2010b]
- Hgd (O09173); Mus musculus [Wilson 2021]
- HGD (Q93099); Homo sapiens [Granadino 1997, Borowski 2005, Grasko 2009, Laschi 2012, Al-sbou 2012, Bernini 2017, Zolfaghari 2017, Bernini 2020, Hughes 2019, Sen Gupta 2021]
- HGO (Q9ZRA2); Arabidopsis thaliana [Dixon 2006]
- hmgA (Q00667); Aspergillus nidulans BiA1 [Fernandez-Canon 1995]
- hmgA (Q00667) (hmgA (Q00667): filamentous ascomycete); Aspergillus nidulans [Fernandez-Canon 1995]
- hmgA (Q88E47); Pseudomonas putida, Pseudomonas putida KT 2240 [Jeoung 2013]
- Q6JDV6; Exophiala lecanii-corni [Gunsch 2005]

Reaction and mechanism:
- homogentisate + O2 = 4-maleylacetoacetate (catalytic mechanism); Homo sapiens [Titus 2000]
- homogentisate + O2 = 4-maleylacetoacetate (reaction mechanism); Pseudomonas putida [Jeoung 2013]

Natural substrates and products:
- LB400 cells grown with 3-hydroxyphenylacetate degrade homogentisate and show homogentisate 1,2-dioxygenase, EC 1.13.11.5 activity; Paraburkholderia xenovorans [Mendez 2011]
- growth of the hmgA mutant on L-tyrosine as sole carbon and energy sources is impaired. Growth on L-tyrosine is restored and production of the brown melanin pigment is eliminated when the mutant is complemented with the wild-type hmgA gene. The change in aromatic amino acids metabolism caused by the deletion of the hmgA gene function does not impair production of phenazines and biological traits connected to these secondary compounds: inhibition of fungal growth and inhibition of barley seed germination; Pseudomonas chlororaphis, Pseudomonas chlororaphis O6 [Kang 2008]
- homogentisate + O2 -> 4-maleylacetoacetate; Mus musculus, Homo sapiens, Paraburkholderia xenovorans, Pseudomonas putida, Pseudomonas putida KT 2240, Phanerochaete sordida, Phanerochaete sordida YK-624, Burkholderia cepacia, Burkholderia cepacia K56-2 [Hudecova 1995, Titus 2000, Veldhuizen 2005, Grasko 2009, Laschi 2012, Mendez 2011, Jeoung 2013, Bernini 2017, Mori 2016, Gonyar 2015, Bernardini 2015]
- homogentisate + O2 -> 4-maleylacetoacetate (catalyzes an essential step in phenylalanine catabolism); Aspergillus nidulans, Aspergillus nidulans BiA1 [Fernandez-Canon 1995]
- homogentisate + O2 -> 4-maleylacetoacetate (enzyme catalyzes an intermediate step in the catabolism of tyrosine and phenylalanine); Homo sapiens [Hudecova 1995]
- homogentisate + O2 -> 4-maleylacetoacetate (enzyme cleaves the aromatic ring during the metabolic degradation of phenylalanine and tyrosine); Homo sapiens [Titus 2000]
- homogentisate + O2 -> 4-maleylacetoacetate (hmgA is necessary for tyrosine catabolism and the proper production of actinorhodin. Transcription of hmgA is activated by HpdA in the presence of tyrosine); Streptomyces coelicolor [Zhang 2008]
- homogentisate + O2 -> 4-maleylacetoacetate (homogentisate catabolism); Mus musculus [Schmidt 1997]
- homogentisate + O2 -> 4-maleylacetoacetate (homogentisate ring-cleavage pathway, key enzyme of the ring-cleavage reaction in the catabolic sequence of enzymes from L-tyrosine to acetoacetate and fumarate); Phaseolus vulgaris, Glycine max, Daucus carota, Nicotiana sylvestris, Ruta graveolens, Melilotus albus, Coleus scutellarioides, Agrostemma githago, Agave toumeyana, Drosophyllum lusitanicum, Pimpinella anisum [Durand 1974]
- homogentisate + O2 -> 4-maleylacetoacetate (one of the enzymes mediating phenylalanine catabolism); Aspergillus nidulans [Fernandez-Canon 1997]
- homogentisate + O2 -> 4-maleylacetoacetate (one of the key enzymes involved in catabolism of phenylalanine, tyrosine, phenylacetic acid and hydroxyphenylacetic acids); Aspergillus niger, Aspergillus niger UBC 814 [Sugumaran 1978]
- homogentisate + O2 => 4-maleylacetoacetate (homogentisate is the natural substrate, key reaction in the catabolic pathway of aromatic amino acids, oxidative cleavage of the aromatic ring); Mus musculus [Schmidt 1995]

Substrates and products:
- enzyme contains essential sulfhydryl groups; Rattus norvegicus [Knox 1955]
- enzyme structure, conformation of the active site, enzyme contains a 280-residue N-terminal domain and a 140-residue C-terminal domain, associated as a hexamer arranged as a dimer of trimers; Homo sapiens [Titus 2000]
- gentisate is not a substrate; Arabidopsis thaliana [Dixon 2006]
- not as substrates: phenylacetate, 2-hydroxyphenylacetate, 3-hydroxyphenylacetate, 4-hydroxyphenylacetate, phenylalanine, tyrosine, phenylpyruvate, gentisate; Aspergillus nidulans [Fernandez-Canon 1997]
- not as substrates: salicylic acid, catechol, 2,3-dihydroxybenzoic acid, 2,5-dihydroxybenzoic acid, 2,6-dihydroxybenzoic acid, o-hydroxyphenylacetic acid, p-hydroxyphenylacetic acid, 3,4-dihydroxyphenylacetic acid; Pseudomonas fluorescens [Adachi 1966]
- 3-chlorohomogentisate + O2 -> 3-chloro-4-maleylacetoacetate (1% of activity with homogentisate); Homo sapiens [Veldhuizen 2005]
- 3-methylhomogentisate + O2 -> 3-methyl-4-maleylacetoacetate (10% of activity with homogentisate); Homo sapiens [Veldhuizen 2005]
- homogentisate + O2 -> 4-fumarylacetoacetate; Cavia porcellus, Rattus norvegicus, Oryctolagus cuniculus, Pigeon [Crandall 1954]
- homogentisate + O2 -> 4-fumarylacetoacetate (homogentisic acid is oxidatively cleaved between carbons 1 and 2 to yield 4-fumarylacetoacetic acid, enzyme requires high oxygen tension for maximal activity); Rattus norvegicus [Ravdin 1951]
- homogentisate + O2 -> 4-maleylacetoacetate; Pseudomonas fluorescens, Phaseolus vulgaris, Glycine max, Daucus carota, Nicotiana sylvestris, Ruta graveolens, Melilotus albus, Coleus scutellarioides, Agrostemma githago, Agave toumeyana, Drosophyllum lusitanicum, Pimpinella anisum, Homo sapiens, Mus musculus, Oryctolagus cuniculus, Aspergillus nidulans, Aspergillus nidulans BiA1 [Nozaki 1974, Durand 1974, Granadino 1997, Schmidt 1997, Hudecova 1995, Fernandez-Canon 1995]
- homogentisate + O2 -> 4-maleylacetoacetate (ElHDO expression is induced during growth on ethylbenzene); Exophiala lecanii-corni [Gunsch 2005]
- homogentisate + O2 -> 4-maleylacetoacetate (highly specific for homogentisate); Aspergillus nidulans [Fernandez-Canon 1997]
- homogentisate + O2 -> 4-maleylacetoacetate (product: product is 4-maleylacetoacetate, which is converted by a specific cis-trans isomerase to 4-fumarylacetoacetate); Rattus norvegicus [Knox 1955]
- homogentisate + O2 -> 4-maleylacetoacetate (specific for homogentisate); Pseudomonas fluorescens, Aspergillus niger, Aspergillus niger UBC 814 [Adachi 1966, Sugumaran 1978]
- homogentisate + O2 -> 4-maleylacetoacetate (utilizes a nonheme iron to incorporate both atoms of molecular oxygen into homogentisate, identical with 2,5-dihydroxyphenylacetate); Homo sapiens [Titus 2000]
- homogentisate + O2 => 4-maleylacetoacetate; Mus musculus, Arabidopsis thaliana, Phanerodontia chrysosporium, Homo sapiens, Pseudomonas putida, Pseudomonas putida KT 2440 [Schmidt 1995, Dixon 2006, Shimizu 2005, Borowski 2005, Kim 2006]

Cofactors:
- ascorbate; Arabidopsis thaliana [Dixon 2006]

Metals and ions:
- Fe3+ cannot replace Fe2+; Mus musculus [Schmidt 1995]
- other metallic ions, such as Fe3+, Co2+, Mn2+, Cu+ and Cu2+, cannot replace Fe2+; Pseudomonas fluorescens [Adachi 1966]
- Fe2+; Mus musculus, Bos taurus, Arabidopsis thaliana [Titus 2000, Dixon 2006]
- Fe2+ (70% reduction of enzyme activity in crude extract in absence of Fe2+ and absolutely requirement for Fe2+ of the fusion protein of homogentisate dioxygenase and glutathione S-transferase, expressed in Escherichia coli); Aspergillus nidulans [Fernandez-Canon 1995]
- Fe2+ (Fe2+ is an absolutely obligate cofactor and cannot be replaced by other divalent cations, highest enzyme activity in vitro at 2 mM Fe2+); Mus musculus [Schmidt 1995]
- Fe2+ (Fe2+ is required as cofactor); Pseudomonas fluorescens [Nozaki 1974, Adachi 1966]
- Fe2+ (contains Fe2+); Homo sapiens [Bernini 2017]
- Fe2+ (contains a nonheme Fe2+ at the active site, that is coordinated near the interface between subunits in the HGO trimer by Glu-341, His-335 and His-371); Homo sapiens [Titus 2000]
- Fe2+ (contains non-porphyrin iron, valence change of enzymic iron during reaction: ferric and ferrous iron); Rattus norvegicus [Knox 1955]
- Fe2+ (dependent on the presence of Fe2+); Aspergillus nidulans [Fernandez-Canon 1997]
- Fe2+ (ferrous ion is required for maximal activity at pH 7 and pH 5.3); Bos taurus [Nozaki 1974]
- Fe2+ (ferrous mercaptans at the active center); Bos taurus [Nozaki 1974]
- Fe2+ (required); Homo sapiens [Borowski 2005]
- Fe2+ (required for activity); Homo sapiens [Veldhuizen 2005]
- Fe2+ (required, ferrous ion content of 0.56 mol of iron per mol of protein, all twelve subunits in the a.u. contain fully occupied Fe sites, octahedral coordination for Fe2+ with two histidine residues (His331 and His367), the enzyme uses a mononuclear nonheme Fe2+ to catalyze the oxidative ring cleavage in the degradation of Tyr and Phe by producing maleylacetoacetate from homogentisate); Pseudomonas putida [Jeoung 2013]
- Fe2+ (requires Fe2+); Aspergillus niger [Sugumaran 1978]

Activators (+):
- enzymes of phenylalanine catabolism including HGO are strongly induced by the presence of phenylalanine or phenylacetate; Aspergillus nidulans [Fernandez-Canon 1997]
- fusion protein of homogentisate dioxygenase and glutathione S-transferase, expressed in Escherichia coli is fully active in absence of ascorbate; Aspergillus nidulans [Fernandez-Canon 1995]
- induced gene expression by water deficit; Cistus creticus [Munne-Bosch 2009]
- pH 7.0: a combination of ascorbate, reduced glutathione and ferrous iron is required for activation, pH 5.3: ferrous iron alone fully activates; Bos taurus [Nozaki 1974]
- 4-hydroxy-3-methoxybenzaldehyde (2 mM); Phanerodontia chrysosporium [Shimizu 2005]
- ascorbate (activates); Rattus norvegicus [Knox 1955]
- ascorbate (dependent on the presence of ascorbate, presumably to maintain iron in the reduced form); Aspergillus nidulans [Fernandez-Canon 1997]
- ascorbate (required for maximal activity at pH 6); Pseudomonas fluorescens [Nozaki 1974, Adachi 1966]
- ascorbate (required for maximal activity at pH 7); Bos taurus [Nozaki 1974]
- cysteine (activates); Pseudomonas fluorescens, Rattus norvegicus [Adachi 1966, Knox 1955]
- glutathione (activates); Rattus norvegicus [Knox 1955]
- glutathione (reduced glutathione is required for maximal activity at pH 7); Bos taurus [Nozaki 1974]
- glutathione (required for maximal activity at pH 6 and 5.4); Pseudomonas fluorescens [Nozaki 1974, Adachi 1966]

Inhibitors (-):
- not inhibited by Ca2+ and Mn2+; Mus musculus [Schmidt 1995]
- 1,10-phenanthroline (inactivation in the absence of O2 due to formation of a white precipitate corresponding to apoprotein); Homo sapiens [Veldhuizen 2005]
- 2,2'-dipyridyl (5 mM, complete inhibition); Drosophyllum lusitanicum [Durand 1974]
- 2,2'-dipyridyl (complete inhibition); Rattus norvegicus [Knox 1955]
- 2-hydroxyphenylacetate (strong competitive inhibition with respect to homogentisate); Aspergillus niger [Sugumaran 1978]
- 2-mercaptoethanol; Pseudomonas fluorescens [Adachi 1966]
- 3,4-Dihydroxyphenylacetate (1 mM, 48% inhibition, substrate analogue); Aspergillus nidulans [Fernandez-Canon 1997]
- 3-chlorohomogentisate (inactivation in the presence of O2 due to formation of a white precipitate corresponding to apoprotein); Homo sapiens [Veldhuizen 2005]
- 3-hydroxyphenylacetate (competitive inhibition with respect to homogentisate); Aspergillus niger [Sugumaran 1978]
- ascorbate (strong inhibitory effect, but stabilizes); Mus musculus [Schmidt 1995]
- ascorbic acid (38% inhibition at pH 6.2); Homo sapiens [Veldhuizen 2005]
- azide; Rattus norvegicus [Knox 1955]
- benzoquinoneacetic acid; Rattus norvegicus [Knox 1955]
- CaCl2 (0.001 mM, 56% inhibition); Oryctolagus cuniculus [Hudecova 1995]
- Co2+ (incubation with Fe2+ plus Co2+ in equimolar concentrations inhibits); Mus musculus [Schmidt 1995]
- Cu2+ (incubation with Fe2+ plus Cu2+ in equimolar concentrations inhibits); Mus musculus [Schmidt 1995]
- cyanide; Rattus norvegicus [Knox 1955]
- cyanide (3 mM inhibits); Rattus norvegicus [Ravdin 1951]
- cysteic acid (weak inhibition); Rattus norvegicus [Knox 1955]
- cysteine (inhibition not reversed by glutathione); Rattus norvegicus [Knox 1955]
- cystine (inhibition not reversed by glutathione); Rattus norvegicus [Knox 1955]
- diphosphate; Rattus norvegicus [Knox 1955]
- FeSO4 (0.25 mM, 42% inhibition); Homo sapiens [Veldhuizen 2005]
- glutathione (reduced glutathione slightly inhibits); Mus musculus [Schmidt 1995]
- Hg2+ (inhibition reversed by glutathione); Rattus norvegicus [Knox 1955]
- HgCl2 (20 mM, complete inhibition); Oryctolagus cuniculus [Hudecova 1995]
- Lewisite (inhibits by competing with Fe2+ for a common enzymic binding site); Bos taurus [Nozaki 1974]
- Methylmercuric bromide (inhibits by competing with Fe2+ for a common enzymic binding site); Bos taurus [Nozaki 1974]
- NaCl (0.001 mM, 63% inhibition); Oryctolagus cuniculus [Hudecova 1995]
- Ni2+ (incubation with Fe2+ plus Ni2+ in equimolar concentrations inhibits); Mus musculus [Schmidt 1995]
- nitisinone competitive inhibitor; Homo sapiens [Zolfaghari 2017]
- p-chloromercuribenzoate (competitive inhibition with respect to Fe2+ but not to homogentisate); Pseudomonas fluorescens [Nozaki 1974, Adachi 1966]
- p-chloromercuribenzoate (inhibition reversed by glutathione); Rattus norvegicus [Knox 1955]
- p-chloromercuribenzoate (inhibits by competing with Fe2+ for a common enzymic binding site); Bos taurus [Nozaki 1974]
- p-hydroxyphenylacetic acid (80 mM, complete inhibition, substrate analogue); Oryctolagus cuniculus [Hudecova 1995]
- p-hydroxyphenylpyruvate (1 mM, 68% inhibition, substrate analogue); Aspergillus nidulans [Fernandez-Canon 1997]
- phosphate; Rattus norvegicus [Knox 1955]
- sulfhydryl reagents (strong inhibition); Aspergillus niger [Sugumaran 1978]
- Superoxide dismutase (inhibits the reaction indicating the involvement of superoxide anions in the dioxygenase reaction); Aspergillus niger [Sugumaran 1978]
- Zn2+ (incubation with Fe2+ plus Zn2+ in equimolar concentrations inhibits); Mus musculus [Schmidt 1995]

KM:
- 0.009 mM for homogentisate; Aspergillus nidulans [Fernandez-Canon 1997]
- 0.009 mM for homogentisate (25°C, pH 8.0); Homo sapiens [Veldhuizen 2005]
- 0.01 mM for homogentisate; Oryctolagus cuniculus [Hudecova 1995]
- 0.014 mM for homogentisate (37°C, pH 7.0); Homo sapiens [Veldhuizen 2005]
- 0.015 mM for homogentisate (37°C, pH 6.2); Homo sapiens [Veldhuizen 2005]
- 0.016 mM for homogentisate (25°C, pH 7.0); Homo sapiens [Veldhuizen 2005]
- 0.022 mM for homogentisate (25°C, pH 6.2); Homo sapiens [Veldhuizen 2005]
- 0.031 mM for homogentisate (in the absence of ascorbate and Fe2+); Arabidopsis thaliana [Dixon 2006]
- 0.042 mM for homogentisate (25°C, pH 5.5); Homo sapiens [Veldhuizen 2005]
- 0.0532 mM for homogentisate (pH not specified in the publication, 25°C, wild-type enzyme); Pseudomonas putida [Jeoung 2013]
- 0.188 mM for homogentisate; Mus musculus [Schmidt 1995]
- 0.6 mM for homogentisate; Aspergillus niger [Sugumaran 1978]
- 0.6 mM for homogentisate (at pH 6); Pseudomonas fluorescens [Nozaki 1974, Adachi 1966]

kcat:
- 0.53 s-1 for 3-chlorohomogentisate (25°C, pH 6.2); Homo sapiens [Veldhuizen 2005]
- 10.1 s-1 for homogentisate (25°C, pH 8.0); Homo sapiens [Veldhuizen 2005]
- 32.2 s-1 for homogentisate (25°C, pH 7.0); Homo sapiens [Veldhuizen 2005]
- 41.5 s-1 for homogentisate (25°C, pH 5.5); Homo sapiens [Veldhuizen 2005]
- 43.4 s-1 for homogentisate (37°C, pH 7.0); Homo sapiens [Veldhuizen 2005]
- 5.3 s-1 for 3-methylhomogentisate (25°C, pH 6.2); Homo sapiens [Veldhuizen 2005]
- 56 s-1 for homogentisate (25°C, pH 6.2); Homo sapiens [Veldhuizen 2005]
- 64.3 s-1 for homogentisate (37°C, pH 6.2); Homo sapiens [Veldhuizen 2005]
- 79.5 s-1 for homogentisate (pH not specified in the publication, 25°C, wild-type enzyme); Pseudomonas putida [Jeoung 2013]

kcat/KM:
- 4.6 mM-1 s-1 for homogentisate (pH not specified in the publication, 25°C, mutant Y346F); Pseudomonas putida [Jeoung 2013]
- 5038 mM-1 s-1 for homogentisate (pH not specified in the publication, 25°C, wild-type enzyme); Pseudomonas putida [Jeoung 2013]

Specific activity:
- 0.0014 µmol/min/mg (mutant enzyme I216T, pH and temperature not specified in the publication); Homo sapiens [Bernini 2017]
- 0.0132 µmol/min/mg (mutant enzyme W60G, pH and temperature not specified in the publication); Homo sapiens [Bernini 2017]
- 0.023 µmol/min/mg (mutant enzyme R225H, pH and temperature not specified in the publication); Homo sapiens [Bernini 2017]
- 0.125 µmol/min/mg; Melilotus albus [Durand 1974]
- 0.17 µmol/min/mg; Pimpinella anisum [Durand 1974]
- 0.25 µmol/min/mg; Daucus carota [Durand 1974]
- 0.39 µmol/min/mg; Ruta graveolens [Durand 1974]
- 0.405 µmol/min/mg; Agrostemma githago [Durand 1974]
- 0.495 µmol/min/mg; Glycine max [Durand 1974]
- 0.515 µmol/min/mg; Phaseolus vulgaris [Durand 1974]
- 0.625 µmol/min/mg; Agave toumeyana [Durand 1974]
- 0.7 µmol/min/mg (mutant enzyme S189I, pH and temperature not specified in the publication); Homo sapiens [Bernini 2017]
- 0.75-1 µmol/min/mg (value in crude lysates); Aspergillus nidulans [Fernandez-Canon 1997]
- 1.16 µmol/min/mg; Nicotiana sylvestris [Durand 1974]
- 19.275 µmol/min/mg (mutant enzyme H80Q, pH and temperature not specified in the publication); Homo sapiens [Bernini 2017]
- 2.59 µmol/min/mg; Coleus scutellarioides [Durand 1974]
- 20.932 µmol/min/mg (wild type enzyme, pH and temperature not specified in the publication); Homo sapiens [Bernini 2017]
- 28.3 µmol/min/mg (recombinant HGO); Homo sapiens [Veldhuizen 2005]
- 4.708 µmol/min/mg (mutant enzyme Y62C, pH and temperature not specified in the publication); Homo sapiens [Bernini 2017]
- 5.17 µmol/min/mg; Aspergillus niger [Sugumaran 1978]
- 5.972 µmol/min/mg (mutant enzyme E42A, pH and temperature not specified in the publication); Homo sapiens [Bernini 2017]
- 6.842 µmol/min/mg (mutant enzyme A122D, pH and temperature not specified in the publication); Homo sapiens [Bernini 2017]
- 7.715 µmol/min/mg (mutant enzyme M368V, pH and temperature not specified in the publication); Homo sapiens [Bernini 2017]
- 8.25 µmol/min/mg; Pseudomonas fluorescens [Adachi 1966]

References:
[Nozaki 1974] Nozaki, M. Nonheme iron dioxygenase (1974), Mol. Mech. Oxygen Activ. (Hayaishi, O., ed.) Academic Press, New York, , 135-165.
[Adachi 1966] Adachi, K.; Iwayama, Y.; Tanioka, H.; Takeda, Y. Purification and properties of homogentisate oxygenase from Pseudomonas fluorescens (1966), Biochim. Biophys. Acta, 118, 88-97.
[Ravdin 1951] Ravdin, R.G.; Crandall, D.I. The enzymatic conversion of homogentisic acid to 4-fumarylacetoacetic acid (1951), J. Biol. Chem., 189, 137-149.
[Knox 1955] Knox, W.E.; Edwards, S.W. Homogentisate oxidase of liver (1955), J. Biol. Chem., 216, 479-487.
[Crandall 1954] Crandall, D.I.; Halikis, D.N. Homogentisic acid oxidase. I. Distribution in animal tissues and relation to tyrosine metabolism in rat kidney (1954), J. Biol. Chem., 208, 629-638.
[Durand 1974] Durand, R.; Zenk, M.H. Enzymes of the homogentisate ring-cleavage pathway in cell suspension cultures of higher plants (1974), FEBS Lett., 39, 218-220.
[Sugumaran 1978] Sugumaran, M.; Vaidyanathan, C.S. Affinity chromatography of homogentisate-1,2-dioxygenase from Aspergillus niger (1978), FEMS Microbiol. Lett., 4, 343-347.
[Granadino 1997] Granadino, B.; Beltran-Valero de Bernabe, D.; Fernandez-Canon, J.M.; Penalva, M.A.; Rodriguez de Cordoba, S. The human homogentisate 1,2-dioxygenase (HGO) gene (1997), Genomics, 43, 115-122.
[Schmidt 1997] Schmidt, S.R.; Gehrig, A.; Koehler, M.R.; Schmid, M.; Muller, C.R.; Kress, W. Cloning of the homogentisate 1,2-dioxygenase gene, the key enzyme of alkaptonuria in mouse (1997), Mamm. Genome, 8, 168-171.
[Fernandez-Canon 1997] Fernandez-Canon, J.M.; Penalva, M.A. Spectrophotometric determination of homogentisate using Aspergillus nidulans homogentisate dioxygenase (1997), Anal. Biochem., 245, 218-221.
[Hudecova 1995] Hudecova, S.; Strakova, Z.; Krizanova, O. Purification of the homogentisic acid oxidase from mammalian liver (1995), Int. J. Biochem. Cell Biol., 27, 1357-1363.
[Fernandez-Canon 1995] Fernandez-Canon, J.M.; Penalva, M.A. Molecular characterization of a gene encoding a homogentisate dioxygenase from Aspergillus nidulans and identification of its human and plant homologues (1995), J. Biol. Chem., 270, 21199-21205.
[Titus 2000] Titus, G.P.; Mueller, H.A.; Burgner, J.; Rodriguez de Cordoba, S.; Penalva, M.A.; Timm, D.E. Crystal structure of human homogentisate dioxygenase (2000), Nat. Struct. Biol., 7, 542-546.
[Schmidt 1995] Schmidt, S.R.; Muller, C.R.; Kress, W. Murine liver homogentisate 1,2-dioxygenase. Purification to homogeneity and novel biochemical properties (1995), Eur. J. Biochem., 228, 425-430.
[Gunsch 2005] Gunsch, C.K.; Cheng, Q.; Kinney, K.A.; Szaniszlo, P.J.; Whitman, C.P. Identification of a homogentisate-1,2-dioxygenase gene in the fungus Exophiala lecanii-corni: analysis and implications (2005), Appl. Microbiol. Biotechnol., 68, 405-411.
[Veldhuizen 2005] Veldhuizen, E.J.; Vaillancourt, F.H.; Whiting, C.J.; Hsiao, M.M.; Gingras, G.; Xiao, Y.; Tanguay, R.M.; Boukouvalas, J.; Eltis, L.D. Steady-state kinetics and inhibition of anaerobically purified human homogentisate 1,2-dioxygenase (2005), Biochem. J., 386, 305-314.
[Dixon 2006] Dixon, D.P.; Edwards, R. Enzymes of tyrosine catabolism in Arabidopsis thaliana (2006), Plant Sci., 171, 360-366.
[Shimizu 2005] Shimizu, M.; Yuda, N.; Nakamura, T.; Tanaka, H.; Wariishi, H. Metabolic regulation at the tricarboxylic acid and glyoxylate cycles of the lignin-degrading basidiomycete Phanerochaete chrysosporium against exogenous addition of vanillin (2005), Proteomics, 5, 3919-3931.
[Borowski 2005] Borowski, T.; Georgiev, V.; Siegbahn, P.E. Catalytic reaction mechanism of homogentisate dioxygenase: a hybrid DFT study (2005), J. Am. Chem. Soc., 127, 17303-17314.
[Kim 2006] Kim, Y.H.; Cho, K.; Yun, S.H.; Kim, J.Y.; Kwon, K.H.; Yoo, J.S.; Kim, S.I. Analysis of aromatic catabolic pathways in Pseudomonas putida KT 2440 using a combined proteomic approach: 2-DE/MS and cleavable isotope-coded affinity tag analysis (2006), Proteomics, 6, 1301-1318.
[Kang 2008] Kang, B.R.; Han, S.H.; Cho, S.M.; Anderson, A.J.; Kim, I.S.; Park, S.K.; Kim, Y.C. Characterization of a homogentisate dioxygenase mutant in Pseudomonas chlororaphis O6 (2008), Curr. Microbiol., 56, 145-149.
[Yoon 2007] Yoon, S.S.; Karabulut, A.C.; Lipscomb, J.D.; Hennigan, R.F.; Lymar, S.V.; Groce, S.L.; Herr, A.B.; Howell, M.L.; Kiley, P.J.; Schurr, M.J.; Gaston, B.; Choi, K.H.; Schweizer, H.P.; Hassett, D.J. Two-pronged survival strategy for the major cystic fibrosis pathogen, Pseudomonas aeruginosa, lacking the capacity to degrade nitric oxide during anaerobic respiration (2007), EMBO J., 26, 3662-3672.
[Zhang 2008] Zhang, Y.; Wang, L.; Zhang, S.; Yang, H.; Tan, H. hmgA, transcriptionally activated by HpdA, influences the biosynthesis of actinorhodin in Streptomyces coelicolor (2008), FEMS Microbiol. Lett., 280, 219-225.
[Grasko 2009] Grasko, J.M.; Hooper, A.J.; Brown, J.W.; McKnight, C.J.; Burnett, J.R. A novel missense HGD gene mutation, K57N, in a patient with alkaptonuria (2009), Clin. Chim. Acta, 403, 254-256.
[Munne-Bosch 2009] Munne-Bosch, S.; Falara, V.; Pateraki, I.; Lopez-Carbonell, M.; Cela, J.; Kanellis, A.K. Physiological and molecular responses of the isoprenoid biosynthetic pathway in a drought-resistant Mediterranean shrub, Cistus creticus exposed to water deficit (2009), J. Plant Physiol., 166, 136-145.
[Battilana 2009] Battilana, J.; Costantini, L.; Emanuelli, F.; Sevini, F.; Segala, C.; Moser, S.; Velasco, R.; Versini, G.; Stella Grando, M. The 1-deoxy-D: -xylulose 5-phosphate synthase gene co-localizes with a major QTL affecting monoterpene content in grapevine (2009), Theor. Appl. Genet., 118, 653-669.
[Tinti 2010] Tinti, L.; Spreafico, A.; Braconi, D.; Millucci, L.; Bernardini, G.; Chellini, F.; Cavallo, G.; Selvi, E.; Galeazzi, M.; Marcolongo, R.; Gallagher, J.A.; Santucci, A. Evaluation of antioxidant drugs for the treatment of ochronotic alkaptonuria in an in vitro human cell model (2010), J. Cell. Physiol., 225, 84-91.
[Toth 2010] Toth, K.; Kiss-Laaszlo, Z.; Lenart, E.; Juhasz, K.; Takacs, K.; Bender, T.; Szabo, J. Familiar ochronotic arthropathy-caused by a gene mutation traced three hundred years (2010), Joint Bone Spine, 77, 355-357.
[Zhou 2010a] Zhou, G.L.; Cao, Y.; Li, M.; Zhang, L.C.; Yu, Y.S.; Jin, H.G. Meat quality and carcass traits in relation to HGD-BstXI and HGD-HaeIII PCR-RFLP polymorphism in Chinese red cattle (2010), Meat Sci., 85, 270-273.
[Effelsberg 2010] Effelsberg, N.; Huegle, T.; Walker, U. A metabolic cause of spinal deformity (2010), Metab. Clin. Exp., 59, 140-143.
[Zhou 2010b] Zhou, G.; Dudgeon, C.; Li, M.; Cao, Y.; Zhang, L.; Jin, H. Molecular cloning of the HGD gene and association of SNPs with meat quality traits in Chinese red cattle (2010), Mol. Biol. Rep., 37, 603-611.
[Laschi 2012] Laschi, M.; Tinti, L.; Braconi, D.; Millucci, L.; Ghezzi, L.; Amato, L.; Selvi, E.; Spreafico, A.; Bernardini, G.; Santucci, A. Homogentisate 1,2 dioxygenase is expressed in human osteoarticular cells: implications in alkaptonuria (2012), J. Cell. Physiol., 227, 3254-3257.
[Mendez 2011] Mendez, V.; Agullo, L.; Gonzalez, M.; Seeger, M. The homogentisate and homoprotocatechuate central pathways are involved in 3- and 4-hydroxyphenylacetate degradation by Burkholderia xenovorans LB400 (2011), PLoS ONE, 6, e17583.
[Jeoung 2013] Jeoung, J.H.; Bommer, M.; Lin, T.Y.; Dobbek, H. Visualizing the substrate-, superoxo-, alkylperoxo-, and product-bound states at the nonheme Fe(II) site of homogentisate dioxygenase (2013), Proc. Natl. Acad. Sci. USA, 110, 12625-12630.
[Al-sbou 2012] Al-sbou, M. Novel mutations in the homogentisate 1,2 dioxygenase gene identified in Jordanian patients with alkaptonuria (2012), Rheumatol. Int., 32, 1741-1746.
[Bernini 2017] Bernini, A.; Galderisi, S.; Spiga, O.; Bernardini, G.; Niccolai, N.; Manetti, F.; Santucci, A. Toward a generalized computational workflow for exploiting transient pockets as new targets for small molecule stabilizers Application to the homogentisate 1,2-dioxygenase mutants at the base of rare disease alkaptonuria (2017), Comput. Biol. Chem., 70, 133-141 .
[Mori 2016] Mori, T.; Koyama, G.; Kawagishi, H.; Hirai, H. Effects of homologous expression of 1,4-benzoquinone reductase and homogentisate 1,2-dioxygenase genes on wood decay in hyper-lignin-degrading fungus Phanerochaete sordida YK-624 (2016), Curr. Microbiol., 73, 512-518 .
[Gonyar 2015] Gonyar, L.A.; Fankhauser, S.C.; Goldberg, J.B. Single amino acid substitution in homogentisate 1,2-dioxygenase is responsible for pigmentation in a subset of Burkholderia cepacia complex isolates (2015), Environ. Microbiol. Rep., 7, 180-187 .
[Bernardini 2015] Bernardini, G.; Laschi, M.; Geminiani, M.; Braconi, D.; Vannuccini, E.; Lupetti, P.; Manetti, F.; Millucci, L.; Santucci, A. Homogentisate 1,2 dioxygenase is expressed in brain implications in alkaptonuria (2015), J. Inherit. Metab. Dis., 38, 807-814 .
[Zolfaghari 2017] Zolfaghari, N. Molecular docking analysis of nitisinone with homogentisate 1,2 dioxygenase (2017), Bioinformation, 13, 136-139 .
[Bernini 2020] Bernini, A.; Galderisi, S.; Spiga, O.; Amarabom, C.O.; Santucci, A. Transient pockets as mediators of gas molecules routes inside proteins The case study of dioxygen pathway in homogentisate 1,2-dioxygenase and its implication in Alkaptonuria development (2020), Comput. Biol. Chem., 88, 107356 .
[Yang 2018] Yang, W.; Ruan, L.; Tao, J.; Peng, D.; Zheng, J.; Sun, M. Single amino acid substitution in homogentisate dioxygenase affects melanin production in Bacillus thuringiensis (2018), Front. Microbiol., 9, 2242 .
[Hughes 2019] Hughes, J.H.; Liu, K.; Plagge, A.; Wilson, P.J.M.; Sutherland, H.; Norman, B.P.; Hughes, A.T.; Keenan, C.M.; Milan, A.M.; Sakai, T.; Ranganath, L.R.; Gallagher, J.A.; Bou-Gharios, G. Conditional targeting in mice reveals that hepatic homogentisate 1,2-dioxygenase activity is essential in reducing circulating homogentisic acid and for effective therapy in the genetic disease alkaptonuria (2019), Hum. Mol. Genet., 28, 3928-3939 .
[Sen Gupta 2021] Sen Gupta, P.S.; Islam, R.N.U.; Banerjee, S.; Nayek, A.; Rana, M.K.; Bandyopadhyay, A.K. Screening and molecular characterization of lethal mutations of human homogentisate 1,2 dioxigenase (2021), J. Biomol. Struct. Dyn., 39, 1661-1671 .
[Wilson 2021] Wilson, P.J.M.; Ranganath, L.R.; Bou-Gharios, G.; Gallagher, J.A.; Hughes, J.H. Expression of tyrosine pathway enzymes in mice demonstrates that homogentisate 1,2-dioxygenase deficiency in the liver is responsible for homogentisic acid-derived ochronotic pigmentation (2021), JIMD Rep., 58, 52-60 .